CLIP3: pathway-derived functional interactions
Reactome functional interaction network. Organism: Homo sapiens.

CLIP3 acts on [activation, same complex, shared input] BIRC2, BIRC3, RIPK1, TNF, TNFRSF1A, TRADD, TRAF2.
CLIP3 acts on [activation] TNFAIP3.
CLIP3 acts on and is inhibited (-) by [activation, inhibition, same complex, shared input] CYLD.